Bootstrapped GGM of the isoprenoid pathway with a cutoff at 0.8
Sparse graphical Gaussian modeling of the isoprenoid gene network in Arabidopsis thaliana. Anja Wille, et al. Genome Biol. 2004;5(11):R92-R92. PMC545783, F2

Bootstrapped GGM of the isoprenoid pathway with a cutoff at 0.8. The solid undirected edges connecting individual genes (in boxes) represent the GGM. Dotted directed edges mark the metabolic network, and are not part of the GGM. The grey shading indicates metabolic links to downstream pathways.

Text mining of the figure suggests these Homo sapiens genes: ACAT2, GPS1
